THAP5: pathway-derived functional interactions
Reactome functional interaction network. Organism: Homo sapiens.

THAP5 is acted on by [expression control] E2F6, MAX, MYC.